Hydrocortisone (part 2 of 4)
Homo sapiens, Comparative Toxicogenomics Database, MeSH D006854

- [4-(2-(5,6,7,8-tetrahydro-5,5,8,8-tetramethyl-2-naphthalenyl)-1-propenyl)benzoic acid co-treated with Chir 99021 co-treated with 3-(4-pyridyl)-1H-indole co-treated with Hydrocortisone co-treated with EGF protein co-treated with FGF9 protein] results in decreased expression of FLT1 mRNA (PMID 34480604)
- [4-(2-(5,6,7,8-tetrahydro-5,5,8,8-tetramethyl-2-naphthalenyl)-1-propenyl)benzoic acid co-treated with Chir 99021 co-treated with 3-(4-pyridyl)-1H-indole co-treated with Hydrocortisone co-treated with EGF protein co-treated with FGF9 protein] results in decreased expression of FOXD3 mRNA (PMID 34480604)
- [4-(2-(5,6,7,8-tetrahydro-5,5,8,8-tetramethyl-2-naphthalenyl)-1-propenyl)benzoic acid co-treated with Chir 99021 co-treated with 3-(4-pyridyl)-1H-indole co-treated with Hydrocortisone co-treated with EGF protein co-treated with FGF9 protein] results in decreased expression of FOXG1 mRNA (PMID 34480604)
- [4-(2-(5,6,7,8-tetrahydro-5,5,8,8-tetramethyl-2-naphthalenyl)-1-propenyl)benzoic acid co-treated with Chir 99021 co-treated with 3-(4-pyridyl)-1H-indole co-treated with Hydrocortisone co-treated with EGF protein co-treated with FGF9 protein] results in decreased expression of GCLC mRNA (PMID 34480604)
- [4-(2-(5,6,7,8-tetrahydro-5,5,8,8-tetramethyl-2-naphthalenyl)-1-propenyl)benzoic acid co-treated with Chir 99021 co-treated with 3-(4-pyridyl)-1H-indole co-treated with Hydrocortisone co-treated with EGF protein co-treated with FGF9 protein] results in decreased expression of GPX2 mRNA (PMID 34480604)
- [4-(2-(5,6,7,8-tetrahydro-5,5,8,8-tetramethyl-2-naphthalenyl)-1-propenyl)benzoic acid co-treated with Chir 99021 co-treated with 3-(4-pyridyl)-1H-indole co-treated with Hydrocortisone co-treated with EGF protein co-treated with FGF9 protein] results in decreased expression of GSTA1 mRNA (PMID 34480604)
- [4-(2-(5,6,7,8-tetrahydro-5,5,8,8-tetramethyl-2-naphthalenyl)-1-propenyl)benzoic acid co-treated with Chir 99021 co-treated with 3-(4-pyridyl)-1H-indole co-treated with Hydrocortisone co-treated with EGF protein co-treated with FGF9 protein] results in decreased expression of GSTA2 mRNA (PMID 34480604)
- [4-(2-(5,6,7,8-tetrahydro-5,5,8,8-tetramethyl-2-naphthalenyl)-1-propenyl)benzoic acid co-treated with Chir 99021 co-treated with 3-(4-pyridyl)-1H-indole co-treated with Hydrocortisone co-treated with EGF protein co-treated with FGF9 protein] results in decreased expression of GSTP1 mRNA (PMID 34480604)
- [4-(2-(5,6,7,8-tetrahydro-5,5,8,8-tetramethyl-2-naphthalenyl)-1-propenyl)benzoic acid co-treated with Chir 99021 co-treated with 3-(4-pyridyl)-1H-indole co-treated with Hydrocortisone co-treated with EGF protein co-treated with FGF9 protein] results in decreased expression of H2BC14 mRNA (PMID 34480604)
- [4-(2-(5,6,7,8-tetrahydro-5,5,8,8-tetramethyl-2-naphthalenyl)-1-propenyl)benzoic acid co-treated with Chir 99021 co-treated with 3-(4-pyridyl)-1H-indole co-treated with Hydrocortisone co-treated with EGF protein co-treated with FGF9 protein] results in decreased expression of HES5 mRNA (PMID 34480604)
- [4-(2-(5,6,7,8-tetrahydro-5,5,8,8-tetramethyl-2-naphthalenyl)-1-propenyl)benzoic acid co-treated with Chir 99021 co-treated with 3-(4-pyridyl)-1H-indole co-treated with Hydrocortisone co-treated with EGF protein co-treated with FGF9 protein] results in decreased expression of HMOX1 mRNA (PMID 34480604)
- [4-(2-(5,6,7,8-tetrahydro-5,5,8,8-tetramethyl-2-naphthalenyl)-1-propenyl)benzoic acid co-treated with Chir 99021 co-treated with 3-(4-pyridyl)-1H-indole co-treated with Hydrocortisone co-treated with EGF protein co-treated with FGF9 protein] results in decreased expression of LCK mRNA (PMID 34480604)
- [4-(2-(5,6,7,8-tetrahydro-5,5,8,8-tetramethyl-2-naphthalenyl)-1-propenyl)benzoic acid co-treated with Chir 99021 co-treated with 3-(4-pyridyl)-1H-indole co-treated with Hydrocortisone co-treated with EGF protein co-treated with FGF9 protein] results in decreased expression of MAFG mRNA (PMID 34480604)
- [4-(2-(5,6,7,8-tetrahydro-5,5,8,8-tetramethyl-2-naphthalenyl)-1-propenyl)benzoic acid co-treated with Chir 99021 co-treated with 3-(4-pyridyl)-1H-indole co-treated with Hydrocortisone co-treated with EGF protein co-treated with FGF9 protein] results in decreased expression of MMP1 mRNA (PMID 34480604)
- [4-(2-(5,6,7,8-tetrahydro-5,5,8,8-tetramethyl-2-naphthalenyl)-1-propenyl)benzoic acid co-treated with Chir 99021 co-treated with 3-(4-pyridyl)-1H-indole co-treated with Hydrocortisone co-treated with EGF protein co-treated with FGF9 protein] results in decreased expression of MYL4 mRNA (PMID 34480604)
- [4-(2-(5,6,7,8-tetrahydro-5,5,8,8-tetramethyl-2-naphthalenyl)-1-propenyl)benzoic acid co-treated with Chir 99021 co-treated with 3-(4-pyridyl)-1H-indole co-treated with Hydrocortisone co-treated with EGF protein co-treated with FGF9 protein] results in decreased expression of NQO1 mRNA (PMID 34480604)
- [4-(2-(5,6,7,8-tetrahydro-5,5,8,8-tetramethyl-2-naphthalenyl)-1-propenyl)benzoic acid co-treated with Chir 99021 co-treated with 3-(4-pyridyl)-1H-indole co-treated with Hydrocortisone co-treated with EGF protein co-treated with FGF9 protein] results in decreased expression of PLN mRNA (PMID 34480604)
- [4-(2-(5,6,7,8-tetrahydro-5,5,8,8-tetramethyl-2-naphthalenyl)-1-propenyl)benzoic acid co-treated with Chir 99021 co-treated with 3-(4-pyridyl)-1H-indole co-treated with Hydrocortisone co-treated with EGF protein co-treated with FGF9 protein] results in decreased expression of POU5F1 mRNA (PMID 34480604)
- [4-(2-(5,6,7,8-tetrahydro-5,5,8,8-tetramethyl-2-naphthalenyl)-1-propenyl)benzoic acid co-treated with Chir 99021 co-treated with 3-(4-pyridyl)-1H-indole co-treated with Hydrocortisone co-treated with EGF protein co-treated with FGF9 protein] results in decreased expression of SCARB1 mRNA (PMID 34480604)
- [4-(2-(5,6,7,8-tetrahydro-5,5,8,8-tetramethyl-2-naphthalenyl)-1-propenyl)benzoic acid co-treated with Chir 99021 co-treated with 3-(4-pyridyl)-1H-indole co-treated with Hydrocortisone co-treated with EGF protein co-treated with FGF9 protein] results in decreased expression of SERPINA1 mRNA (PMID 34480604)
- [4-(2-(5,6,7,8-tetrahydro-5,5,8,8-tetramethyl-2-naphthalenyl)-1-propenyl)benzoic acid co-treated with Chir 99021 co-treated with 3-(4-pyridyl)-1H-indole co-treated with Hydrocortisone co-treated with EGF protein co-treated with FGF9 protein] results in decreased expression of SFRP2 mRNA (PMID 34480604)
- [4-(2-(5,6,7,8-tetrahydro-5,5,8,8-tetramethyl-2-naphthalenyl)-1-propenyl)benzoic acid co-treated with Chir 99021 co-treated with 3-(4-pyridyl)-1H-indole co-treated with Hydrocortisone co-treated with EGF protein co-treated with FGF9 protein] results in decreased expression of SOX1 mRNA (PMID 34480604)
- [4-(2-(5,6,7,8-tetrahydro-5,5,8,8-tetramethyl-2-naphthalenyl)-1-propenyl)benzoic acid co-treated with Chir 99021 co-treated with 3-(4-pyridyl)-1H-indole co-treated with Hydrocortisone co-treated with EGF protein co-treated with FGF9 protein] results in decreased expression of SOX2 mRNA (PMID 34480604)
- [4-(2-(5,6,7,8-tetrahydro-5,5,8,8-tetramethyl-2-naphthalenyl)-1-propenyl)benzoic acid co-treated with Chir 99021 co-treated with 3-(4-pyridyl)-1H-indole co-treated with Hydrocortisone co-treated with EGF protein co-treated with FGF9 protein] results in decreased expression of SPTSSB mRNA (PMID 34480604)
- [4-(2-(5,6,7,8-tetrahydro-5,5,8,8-tetramethyl-2-naphthalenyl)-1-propenyl)benzoic acid co-treated with Chir 99021 co-treated with 3-(4-pyridyl)-1H-indole co-treated with Hydrocortisone co-treated with EGF protein co-treated with FGF9 protein] results in decreased expression of SRXN1 mRNA (PMID 34480604)
- [4-(2-(5,6,7,8-tetrahydro-5,5,8,8-tetramethyl-2-naphthalenyl)-1-propenyl)benzoic acid co-treated with Chir 99021 co-treated with 3-(4-pyridyl)-1H-indole co-treated with Hydrocortisone co-treated with EGF protein co-treated with FGF9 protein] results in decreased expression of TM4SF4 mRNA (PMID 34480604)
- [4-(2-(5,6,7,8-tetrahydro-5,5,8,8-tetramethyl-2-naphthalenyl)-1-propenyl)benzoic acid co-treated with Chir 99021 co-treated with 3-(4-pyridyl)-1H-indole co-treated with Hydrocortisone co-treated with EGF protein co-treated with FGF9 protein] results in decreased expression of TTR mRNA (PMID 34480604)
- [4-(2-(5,6,7,8-tetrahydro-5,5,8,8-tetramethyl-2-naphthalenyl)-1-propenyl)benzoic acid co-treated with Chir 99021 co-treated with 3-(4-pyridyl)-1H-indole co-treated with Hydrocortisone co-treated with EGF protein co-treated with FGF9 protein] results in decreased expression of UGT2A3 mRNA (PMID 34480604)
- [4-(2-(5,6,7,8-tetrahydro-5,5,8,8-tetramethyl-2-naphthalenyl)-1-propenyl)benzoic acid co-treated with Chir 99021 co-treated with 3-(4-pyridyl)-1H-indole co-treated with Hydrocortisone co-treated with EGF protein co-treated with FGF9 protein] results in increased expression of EMX2 mRNA (PMID 34480604)
- [4-(2-(5,6,7,8-tetrahydro-5,5,8,8-tetramethyl-2-naphthalenyl)-1-propenyl)benzoic acid co-treated with Chir 99021 co-treated with 3-(4-pyridyl)-1H-indole co-treated with Hydrocortisone co-treated with EGF protein co-treated with FGF9 protein] results in increased expression of FABP1 mRNA (PMID 34480604)
- [4-(2-(5,6,7,8-tetrahydro-5,5,8,8-tetramethyl-2-naphthalenyl)-1-propenyl)benzoic acid co-treated with Chir 99021 co-treated with 3-(4-pyridyl)-1H-indole co-treated with Hydrocortisone co-treated with EGF protein co-treated with FGF9 protein] results in increased expression of FAH mRNA (PMID 34480604)
- [4-(2-(5,6,7,8-tetrahydro-5,5,8,8-tetramethyl-2-naphthalenyl)-1-propenyl)benzoic acid co-treated with Chir 99021 co-treated with 3-(4-pyridyl)-1H-indole co-treated with Hydrocortisone co-treated with EGF protein co-treated with FGF9 protein] results in increased expression of FBXO32 mRNA (PMID 34480604)
- [4-(2-(5,6,7,8-tetrahydro-5,5,8,8-tetramethyl-2-naphthalenyl)-1-propenyl)benzoic acid co-treated with Chir 99021 co-treated with 3-(4-pyridyl)-1H-indole co-treated with Hydrocortisone co-treated with EGF protein co-treated with FGF9 protein] results in increased expression of FGF7 mRNA (PMID 34480604)
- [4-(2-(5,6,7,8-tetrahydro-5,5,8,8-tetramethyl-2-naphthalenyl)-1-propenyl)benzoic acid co-treated with Chir 99021 co-treated with 3-(4-pyridyl)-1H-indole co-treated with Hydrocortisone co-treated with EGF protein co-treated with FGF9 protein] results in increased expression of FLRT3 mRNA (PMID 34480604)
- [4-(2-(5,6,7,8-tetrahydro-5,5,8,8-tetramethyl-2-naphthalenyl)-1-propenyl)benzoic acid co-treated with Chir 99021 co-treated with 3-(4-pyridyl)-1H-indole co-treated with Hydrocortisone co-treated with EGF protein co-treated with FGF9 protein] results in increased expression of GADD45A mRNA (PMID 34480604)
- [4-(2-(5,6,7,8-tetrahydro-5,5,8,8-tetramethyl-2-naphthalenyl)-1-propenyl)benzoic acid co-treated with Chir 99021 co-treated with 3-(4-pyridyl)-1H-indole co-treated with Hydrocortisone co-treated with EGF protein co-treated with FGF9 protein] results in increased expression of GATA6 mRNA (PMID 34480604)
- [4-(2-(5,6,7,8-tetrahydro-5,5,8,8-tetramethyl-2-naphthalenyl)-1-propenyl)benzoic acid co-treated with Chir 99021 co-treated with 3-(4-pyridyl)-1H-indole co-treated with Hydrocortisone co-treated with EGF protein co-treated with FGF9 protein] results in increased expression of GCLM mRNA (PMID 34480604)
- [4-(2-(5,6,7,8-tetrahydro-5,5,8,8-tetramethyl-2-naphthalenyl)-1-propenyl)benzoic acid co-treated with Chir 99021 co-treated with 3-(4-pyridyl)-1H-indole co-treated with Hydrocortisone co-treated with EGF protein co-treated with FGF9 protein] results in increased expression of GPR183 mRNA (PMID 34480604)
- [4-(2-(5,6,7,8-tetrahydro-5,5,8,8-tetramethyl-2-naphthalenyl)-1-propenyl)benzoic acid co-treated with Chir 99021 co-treated with 3-(4-pyridyl)-1H-indole co-treated with Hydrocortisone co-treated with EGF protein co-treated with FGF9 protein] results in increased expression of GRIA2 mRNA (PMID 34480604)
- [4-(2-(5,6,7,8-tetrahydro-5,5,8,8-tetramethyl-2-naphthalenyl)-1-propenyl)benzoic acid co-treated with Chir 99021 co-treated with 3-(4-pyridyl)-1H-indole co-treated with Hydrocortisone co-treated with EGF protein co-treated with FGF9 protein] results in increased expression of GRIA3 mRNA (PMID 34480604)
- [4-(2-(5,6,7,8-tetrahydro-5,5,8,8-tetramethyl-2-naphthalenyl)-1-propenyl)benzoic acid co-treated with Chir 99021 co-treated with 3-(4-pyridyl)-1H-indole co-treated with Hydrocortisone co-treated with EGF protein co-treated with FGF9 protein] results in increased expression of GSTO1 mRNA (PMID 34480604)
- [4-(2-(5,6,7,8-tetrahydro-5,5,8,8-tetramethyl-2-naphthalenyl)-1-propenyl)benzoic acid co-treated with Chir 99021 co-treated with 3-(4-pyridyl)-1H-indole co-treated with Hydrocortisone co-treated with EGF protein co-treated with FGF9 protein] results in increased expression of GUCY1A1 mRNA (PMID 34480604)
- [4-(2-(5,6,7,8-tetrahydro-5,5,8,8-tetramethyl-2-naphthalenyl)-1-propenyl)benzoic acid co-treated with Chir 99021 co-treated with 3-(4-pyridyl)-1H-indole co-treated with Hydrocortisone co-treated with EGF protein co-treated with FGF9 protein] results in increased expression of HAND2 mRNA (PMID 34480604)
- [4-(2-(5,6,7,8-tetrahydro-5,5,8,8-tetramethyl-2-naphthalenyl)-1-propenyl)benzoic acid co-treated with Chir 99021 co-treated with 3-(4-pyridyl)-1H-indole co-treated with Hydrocortisone co-treated with EGF protein co-treated with FGF9 protein] results in increased expression of HAVCR1 mRNA (PMID 34480604)
- [4-(2-(5,6,7,8-tetrahydro-5,5,8,8-tetramethyl-2-naphthalenyl)-1-propenyl)benzoic acid co-treated with Chir 99021 co-treated with 3-(4-pyridyl)-1H-indole co-treated with Hydrocortisone co-treated with EGF protein co-treated with FGF9 protein] results in increased expression of HOXA1 mRNA (PMID 34480604)
- [4-(2-(5,6,7,8-tetrahydro-5,5,8,8-tetramethyl-2-naphthalenyl)-1-propenyl)benzoic acid co-treated with Chir 99021 co-treated with 3-(4-pyridyl)-1H-indole co-treated with Hydrocortisone co-treated with EGF protein co-treated with FGF9 protein] results in increased expression of HOXA2 mRNA (PMID 34480604)
- [4-(2-(5,6,7,8-tetrahydro-5,5,8,8-tetramethyl-2-naphthalenyl)-1-propenyl)benzoic acid co-treated with Chir 99021 co-treated with 3-(4-pyridyl)-1H-indole co-treated with Hydrocortisone co-treated with EGF protein co-treated with FGF9 protein] results in increased expression of HOXA5 mRNA (PMID 34480604)
- [4-(2-(5,6,7,8-tetrahydro-5,5,8,8-tetramethyl-2-naphthalenyl)-1-propenyl)benzoic acid co-treated with Chir 99021 co-treated with 3-(4-pyridyl)-1H-indole co-treated with Hydrocortisone co-treated with EGF protein co-treated with FGF9 protein] results in increased expression of HOXB3 mRNA (PMID 34480604)
- [4-(2-(5,6,7,8-tetrahydro-5,5,8,8-tetramethyl-2-naphthalenyl)-1-propenyl)benzoic acid co-treated with Chir 99021 co-treated with 3-(4-pyridyl)-1H-indole co-treated with Hydrocortisone co-treated with EGF protein co-treated with FGF9 protein] results in increased expression of HOXD4 mRNA (PMID 34480604)
- [4-(2-(5,6,7,8-tetrahydro-5,5,8,8-tetramethyl-2-naphthalenyl)-1-propenyl)benzoic acid co-treated with Chir 99021 co-treated with 3-(4-pyridyl)-1H-indole co-treated with Hydrocortisone co-treated with EGF protein co-treated with FGF9 protein] results in increased expression of HOXD8 mRNA (PMID 34480604)
- [4-(2-(5,6,7,8-tetrahydro-5,5,8,8-tetramethyl-2-naphthalenyl)-1-propenyl)benzoic acid co-treated with Chir 99021 co-treated with 3-(4-pyridyl)-1H-indole co-treated with Hydrocortisone co-treated with EGF protein co-treated with FGF9 protein] results in increased expression of IFI44 mRNA (PMID 34480604)
- [4-(2-(5,6,7,8-tetrahydro-5,5,8,8-tetramethyl-2-naphthalenyl)-1-propenyl)benzoic acid co-treated with Chir 99021 co-treated with 3-(4-pyridyl)-1H-indole co-treated with Hydrocortisone co-treated with EGF protein co-treated with FGF9 protein] results in increased expression of IGFBP7 mRNA (PMID 34480604)
- [4-(2-(5,6,7,8-tetrahydro-5,5,8,8-tetramethyl-2-naphthalenyl)-1-propenyl)benzoic acid co-treated with Chir 99021 co-treated with 3-(4-pyridyl)-1H-indole co-treated with Hydrocortisone co-treated with EGF protein co-treated with FGF9 protein] results in increased expression of IGHV3 mRNA (PMID 34480604)
- [4-(2-(5,6,7,8-tetrahydro-5,5,8,8-tetramethyl-2-naphthalenyl)-1-propenyl)benzoic acid co-treated with Chir 99021 co-treated with 3-(4-pyridyl)-1H-indole co-treated with Hydrocortisone co-treated with EGF protein co-treated with FGF9 protein] results in increased expression of IL1R1 mRNA (PMID 34480604)
- [4-(2-(5,6,7,8-tetrahydro-5,5,8,8-tetramethyl-2-naphthalenyl)-1-propenyl)benzoic acid co-treated with Chir 99021 co-treated with 3-(4-pyridyl)-1H-indole co-treated with Hydrocortisone co-treated with EGF protein co-treated with FGF9 protein] results in increased expression of ISL1 mRNA (PMID 34480604)
- [4-(2-(5,6,7,8-tetrahydro-5,5,8,8-tetramethyl-2-naphthalenyl)-1-propenyl)benzoic acid co-treated with Chir 99021 co-treated with 3-(4-pyridyl)-1H-indole co-treated with Hydrocortisone co-treated with EGF protein co-treated with FGF9 protein] results in increased expression of KEAP1 mRNA (PMID 34480604)
- [4-(2-(5,6,7,8-tetrahydro-5,5,8,8-tetramethyl-2-naphthalenyl)-1-propenyl)benzoic acid co-treated with Chir 99021 co-treated with 3-(4-pyridyl)-1H-indole co-treated with Hydrocortisone co-treated with EGF protein co-treated with FGF9 protein] results in increased expression of KRT6A mRNA (PMID 34480604)
- [4-(2-(5,6,7,8-tetrahydro-5,5,8,8-tetramethyl-2-naphthalenyl)-1-propenyl)benzoic acid co-treated with Chir 99021 co-treated with 3-(4-pyridyl)-1H-indole co-treated with Hydrocortisone co-treated with EGF protein co-treated with FGF9 protein] results in increased expression of LEF1 mRNA (PMID 34480604)
- [4-(2-(5,6,7,8-tetrahydro-5,5,8,8-tetramethyl-2-naphthalenyl)-1-propenyl)benzoic acid co-treated with Chir 99021 co-treated with 3-(4-pyridyl)-1H-indole co-treated with Hydrocortisone co-treated with EGF protein co-treated with FGF9 protein] results in increased expression of LUM mRNA (PMID 34480604)
- [4-(2-(5,6,7,8-tetrahydro-5,5,8,8-tetramethyl-2-naphthalenyl)-1-propenyl)benzoic acid co-treated with Chir 99021 co-treated with 3-(4-pyridyl)-1H-indole co-treated with Hydrocortisone co-treated with EGF protein co-treated with FGF9 protein] results in increased expression of MLIP mRNA (PMID 34480604)
- [4-(2-(5,6,7,8-tetrahydro-5,5,8,8-tetramethyl-2-naphthalenyl)-1-propenyl)benzoic acid co-treated with Chir 99021 co-treated with 3-(4-pyridyl)-1H-indole co-treated with Hydrocortisone co-treated with EGF protein co-treated with FGF9 protein] results in increased expression of MPZL1 mRNA (PMID 34480604)
- [4-(2-(5,6,7,8-tetrahydro-5,5,8,8-tetramethyl-2-naphthalenyl)-1-propenyl)benzoic acid co-treated with Chir 99021 co-treated with 3-(4-pyridyl)-1H-indole co-treated with Hydrocortisone co-treated with EGF protein co-treated with FGF9 protein] results in increased expression of NR2F1 mRNA (PMID 34480604)
- [4-(2-(5,6,7,8-tetrahydro-5,5,8,8-tetramethyl-2-naphthalenyl)-1-propenyl)benzoic acid co-treated with Chir 99021 co-treated with 3-(4-pyridyl)-1H-indole co-treated with Hydrocortisone co-treated with EGF protein co-treated with FGF9 protein] results in increased expression of NR2F2 mRNA (PMID 34480604)
- [4-(2-(5,6,7,8-tetrahydro-5,5,8,8-tetramethyl-2-naphthalenyl)-1-propenyl)benzoic acid co-treated with Chir 99021 co-treated with 3-(4-pyridyl)-1H-indole co-treated with Hydrocortisone co-treated with EGF protein co-treated with FGF9 protein] results in increased expression of PDE1A mRNA (PMID 34480604)
- [4-(2-(5,6,7,8-tetrahydro-5,5,8,8-tetramethyl-2-naphthalenyl)-1-propenyl)benzoic acid co-treated with Chir 99021 co-treated with 3-(4-pyridyl)-1H-indole co-treated with Hydrocortisone co-treated with EGF protein co-treated with FGF9 protein] results in increased expression of RARA mRNA (PMID 34480604)
- [4-(2-(5,6,7,8-tetrahydro-5,5,8,8-tetramethyl-2-naphthalenyl)-1-propenyl)benzoic acid co-treated with Chir 99021 co-treated with 3-(4-pyridyl)-1H-indole co-treated with Hydrocortisone co-treated with EGF protein co-treated with FGF9 protein] results in increased expression of RBM20 mRNA (PMID 34480604)
- [4-(2-(5,6,7,8-tetrahydro-5,5,8,8-tetramethyl-2-naphthalenyl)-1-propenyl)benzoic acid co-treated with Chir 99021 co-treated with 3-(4-pyridyl)-1H-indole co-treated with Hydrocortisone co-treated with EGF protein co-treated with FGF9 protein] results in increased expression of RRAD mRNA (PMID 34480604)
- [4-(2-(5,6,7,8-tetrahydro-5,5,8,8-tetramethyl-2-naphthalenyl)-1-propenyl)benzoic acid co-treated with Chir 99021 co-treated with 3-(4-pyridyl)-1H-indole co-treated with Hydrocortisone co-treated with EGF protein co-treated with FGF9 protein] results in increased expression of SEMA3C mRNA (PMID 34480604)
- [4-(2-(5,6,7,8-tetrahydro-5,5,8,8-tetramethyl-2-naphthalenyl)-1-propenyl)benzoic acid co-treated with Chir 99021 co-treated with 3-(4-pyridyl)-1H-indole co-treated with Hydrocortisone co-treated with EGF protein co-treated with FGF9 protein] results in increased expression of SH3BP5 mRNA (PMID 34480604)
- [4-(2-(5,6,7,8-tetrahydro-5,5,8,8-tetramethyl-2-naphthalenyl)-1-propenyl)benzoic acid co-treated with Chir 99021 co-treated with 3-(4-pyridyl)-1H-indole co-treated with Hydrocortisone co-treated with EGF protein co-treated with FGF9 protein] results in increased expression of SQSTM1 mRNA (PMID 34480604)
- [4-(2-(5,6,7,8-tetrahydro-5,5,8,8-tetramethyl-2-naphthalenyl)-1-propenyl)benzoic acid co-treated with Chir 99021 co-treated with 3-(4-pyridyl)-1H-indole co-treated with Hydrocortisone co-treated with EGF protein co-treated with FGF9 protein] results in increased expression of STMN2 mRNA (PMID 34480604)
- [4-(2-(5,6,7,8-tetrahydro-5,5,8,8-tetramethyl-2-naphthalenyl)-1-propenyl)benzoic acid co-treated with Chir 99021 co-treated with 3-(4-pyridyl)-1H-indole co-treated with Hydrocortisone co-treated with EGF protein co-treated with FGF9 protein] results in increased expression of TBX2 mRNA (PMID 34480604)
- [4-(2-(5,6,7,8-tetrahydro-5,5,8,8-tetramethyl-2-naphthalenyl)-1-propenyl)benzoic acid co-treated with Chir 99021 co-treated with 3-(4-pyridyl)-1H-indole co-treated with Hydrocortisone co-treated with EGF protein co-treated with FGF9 protein] results in increased expression of TFAP2A mRNA (PMID 34480604)
- [4-(2-(5,6,7,8-tetrahydro-5,5,8,8-tetramethyl-2-naphthalenyl)-1-propenyl)benzoic acid co-treated with Chir 99021 co-treated with 3-(4-pyridyl)-1H-indole co-treated with Hydrocortisone co-treated with EGF protein co-treated with FGF9 protein] results in increased expression of TFAP2B mRNA (PMID 34480604)
